CMP-3-deoxy-D-manno-octulosonate biosynthesis in Enterobacter sp. (strain 638)

Class: Nucleotide-sugar biosynthesis

Sub-pathway: CMP-3-deoxy-D-manno-octulosonate from 3-deoxy-D-manno-octulosonate and CTP
Step 1 of 1: 3-deoxy-manno-octulosonate cytidylyltransferase, gene kdsB (Ent638_1437), UniProt A4W8T7, EC 2.7.7.38
  3-deoxy-alpha-D-manno-oct-2-ulosonate + CTP = CMP-3-deoxy-beta-D-manno-octulosonate + diphosphate [RHEA:23448]
  Location: Cytoplasm
  Function: Activates KDO (a required 8-carbon sugar) for incorporation into bacterial lipopolysaccharide in Gram-negative bacteria.
  Evidence for the pathway: by sequence model
